MNXR113127: halima-5(6),13-dien-15-yl-diphosphate lyase (cyclizing)

Reaction: tuberculosinyl diphosphate = (2E,6E,10E)-geranylgeranyl diphosphate
Mass and charge balanced.
EC numbers: 5.5.1.16 (halimadienyl-diphosphate synthase)

The same reaction in each source database:
- KEGG R09715 (halima-5(6),13-dien-15-yl-diphosphate lyase (cyclizing)): Geranylgeranyl diphosphate <=> Tuberculosinyl diphosphate
- MetaCyc RXN-9457: geranylgeranyl diphosphate => tuberculosinyl diphosphate
- ModelSEED rxn16561 (halima-5(6),13-dien-15-yl-diphosphate lyase (cyclizing); R09715; Rv3377c; halimadienyl diphosphate synthase; halimadienyl-diphosphate synthase; tuberculosinol diphosphate synthase): Geranylgeranyl diphosphate = Halima-5(6),13-dien-15-yl diphosphate
